FYVE, RhoGEF and PH domain-containing protein 4 (gene FGD4, UniProt Q96M96, HMDBP08393, locus 12p11.21); also called Actin filament-binding protein frabin, FGD1-related F-actin-binding protein, Zinc finger FYVE domain-containing protein 6

Organism: Homo sapiens
Location: Cytoplasm; cytoskeleton; Cell projection; filopodium
General function: Involved in Rho guanyl-nucleotide exchange factor activity
Specific function: Activates CDC42, a member of the Ras-like family of Rho- and Rac proteins, by exchanging bound GDP for free GTP. Plays a role in regulating the actin cytoskeleton and cell shape. Activates MAPK8
Domains: PH (PF00169), FYVE (PF01363), RhoGEF (PF00621)

Associated metabolites
Guanosine triphosphate

Gene Ontology
Component: cell part; intracellular
Function: cation binding; rho guanyl-nucleotide exchange factor activity; ras guanyl-nucleotide exchange factor activity; small gtpase regulator activity; gtpase regulator activity; nucleoside-triphosphatase regulator activity; enzyme regulator activity; zinc ion binding; transition metal ion binding; binding; metal ion binding; ion binding
Process: regulation of cellular process; regulation of biological process; biological regulation; regulation of cell communication; regulation of signal transduction; regulation of small gtpase mediated signal transduction; regulation of ras protein signal transduction; regulation of rho protein signal transduction

References
PMID 14702039, PMID 17974005, PMID 15133042, PMID 17564959, PMID 17564972